pH regulation in the parasite cytosol

Organism: Plasmodium falciparum 3D7
Source: Malaria Parasite Metabolic Pathways (MPMP)

Roles in the map and the genes that fill them:
- Ca2+:H+ antiport: PF3D7_0603500 (cation/H+ antiporter CAX)
- H+:formate/lactate symport: PF3D7_0316600 (formate-nitrite transporter, FNT)
- H+-pump (ATP) V-type: PF3D7_0106100 (V-type proton ATPase subunit C, putative)
- H+-pump (ATP) V-type: PF3D7_0406100 (V-type proton ATPase subunit B)
- H+-pump (ATP) V-type: PF3D7_0519200 (V-type proton ATPase 16 kDa proteolipid subunit)
- H+-pump (ATP) V-type: PF3D7_0806800 (v-type proton atpase subunit a, putative)
- H+-pump (ATP) V-type: PF3D7_0934500 (V-type proton ATPase subunit E, putative)
- H+-pump (ATP) V-type: PF3D7_1140100 (V-type proton ATPase subunit F, putative)
- H+-pump (ATP) V-type: PF3D7_1306600 (V-type proton ATPase subunit H, putative)
- H+-pump (ATP) V-type: PF3D7_1311900 (V-type proton ATPase catalytic subunit A)
- H+-pump (ATP) V-type: PF3D7_1323200 (V-type proton ATPase subunit G, putative)
- H+-pump (ATP) V-type: PF3D7_1341900 (V-type proton ATPase subunit D, putative)
- H+-pump (ATP) V-type: PF3D7_1354400 (V-type proton ATPase 21 kDa proteolipid subunit, putative)
- H+-pump (ATP) V-type: PF3D7_1464700 (ATP synthase (C/AC39) subunit, putative)
- H+-pump (PPi) V-type; K+-independent: PF3D7_1235200 (V-type K+-independent H+-translocating inorganic pyrophosphatase, VP2)
- H+-pump (PPi), V-type, K+-dependent: PF3D7_1456800 (V-type H(+)-translocating pyrophosphatase, putative, VP1)
- Inorganic anion exchanger: PF3D7_1471200 (inorganic anion exchanger, inorganic anion antiporter, SulP)
- K+ channel: PF3D7_1227200 (potassium channel K1)
- K+ channel: PF3D7_1436100 (conserved Plasmodium membrane protein, unknown function)
- K+ channel: PF3D7_1465500 (potassium channel K2)
- Na+:H+ antiport: PF3D7_1303500 (sodium/hydrogen exchanger, Na+, H+ antiporter NHE)
- Pantothenate:H+ symport: PF3D7_0206200 (pantothenate transporter, PAT)
- Pantothenate:H+ symport: PF3D7_1104800 (metabolite/drug transporter, putative)

Category: Physiology > Other functional processes
